Nitrogen metabolism in Streptococcus pneumoniae R6
Subsystem of Dias2019 - GSM model of S. pneumoniae R6 (BioModels BIOMD0000001090), a genome-scale metabolic model of Streptococcus pneumoniae R6. It holds 7 reactions and 9 genes.

1. 2-Oxoglutarate+NH3+NADPH+H+=>L-Glutamate+NADP++H2O, EC 1.4.1.13, 1.4.1.3, 1.4.1.4
   2-Oxoglutarate + H+ + NH3 + NADPH -> H2O + NADP+ + L-Glutamate  (cytoplasmic)
   Genes: gdhA [spr1181]
   KEGG R00248

2. ATP+L-Glutamate+NH3=>ADP+Orthophosphate+L-Glutamine, EC 6.3.1.2
   NH3 + ATP + L-Glutamate -> L-Glutamine + Orthophosphate + ADP  (cytoplasmic)
   Genes: glnA [spr0444]
   KEGG R00253

3. L-Glutamate+NH3=>L-Glutamine+H2O, EC 1.4.1.13, 1.4.7.1, 3.5.1.2, 3.5.1.38, 6.3.5.4, 6.3.5.5
   NH3 + L-Glutamate -> H2O + L-Glutamine  (cytoplasmic)
   Genes: spr0789 or carA [spr1154] or carB [spr1153]
   KEGG R00256

4. ATP+NH3+CO2=>ADP+Carbamoylphosphate, EC 2.7.2.2
   NH3 + ATP + CO2 -> ADP + Carbamoyl phosphate  (cytoplasmic)
   Genes: arcC [spr1958]
   KEGG R00150

5. Glycine+Tetrahydrofolate+NAD+=>5,10-Methylenetetrahydrofolate+NH3+CO2+NADH+H+, EC 1.4.4.2, 1.8.1.4, 2.1.2.10
   Tetrahydrofolate + Glycine + NAD+ -> NADH + H+ + NH3 + 5,10-Methylenetetrahydrofolate + CO2  (cytoplasmic)
   Genes: acoL [spr1048]
   KEGG R01221

6. L-Asparagine+H2O=>L-Aspartate+NH3, EC 3.5.1.1, 3.5.1.38, 3.5.5.4
   H2O + L-Asparagine -> L-Aspartate + NH3  (cytoplasmic)
   Genes: ansB [spr1812]
   KEGG R00485

7. ATP+L-Aspartate+NH3=>AMP+Diphosphate+L-Asparagine, EC 6.3.1.1, 6.3.5.4
   L-Aspartate + NH3 + ATP -> AMP + L-Asparagine + Diphosphate  (cytoplasmic)
   Genes: asnA [spr1785]
   KEGG R00483